Data on one enzyme class from the literature (BRENDA) (part 3 of 3)
Reaction: broad endopeptidase specificity

Al-Ghouleh, A.; Johal, R.; Sharquie, I.; Emara, M.; Harrington, H.; Shakib, F.; Ghaemmaghami, A. The glycosylation pattern of common allergens: The recognition and uptake of Der p 1 by epithelial and dendritic cells is carbohydrate dependent (2012), PLoS ONE, 7, e33929.
Organisms: Dermatophagoides pteronyssinus
Function: evolution (mannosylation is a unique feature of the allergens within the cysteine protease family of enzymes, e.g. Der 1 p, papain, and bromelain, while non-allergens of the family, e.g. calpain, and cysteine protease B do not show mannosylation in their carbohydrate patterns, staphopain B is also a cysteine protease protein, like Der p 1, but is an amannosylated antigen); the enzyme is bound by the mannose receptor of dendritic cells, the recombinant enzyme binds stronger due to its higher degree of mannans compared to the native enzyme; physiological function (stimulation with natural Der p 1 causes an increase in thymic stromal lymphopoietin, TSLP, cytokine secretion by human lung epithelia in a carbohydrate-dependent manner. TSLP may drive denditic cell maturation in support of allergic hypersensitivity reactions)
Post-translational modification: glycoprotein (analysis of the glycosylation pattern and comparison to other allergens, mannosylation appears to be a dominant feature among allergens, overview. The main dominant sugars on these allergens are 1-2, 1-3 and 1-6 mannose, the sugar part of the enzyme is recognized by lectins from Datura stramonium lectin, Arachis hypogaea, and Sambucus nigra. Sodium periodate deglycosylation of natural and recombinant enzyme Der p 1 resulting in a significant decrease in the uptake of both Der p 1 preparations into dendritic cells. The recombinant enzyme shows a higher degree of mannans compared to the native enzyme)
Cloning: recombinant expression in Pichia pastoris

Ling, C.; Zhang, J.; Chen, H.; Zou, Z.; Lai, H.; Zhang, J.; Lin, D.; Tao, A. Expression and refolding of mite allergen pro-Der f1 from inclusion bodies in Escherichia coli (2015), Protein Expr. Purif., 109, 93-98.
Organisms: Dermatophagoides farinae
Substrates and products: N-succinyl-Leu-Leu-Val-Tyr-7-amido-4-methylcoumarin + H2O -> N-succinyl-Leu-Leu-Val-Tyr + 7-amino-4-methylcoumarin
pH optimum: 5 (assay at)
Temperature optimum: 37 °C (assay at)
Cloning: DNA and amino acid sequence determination and analysis of the cDNA sequence encoding proenzyme pro-Der f1, recombinant expression od Strep-tagged proenzyme in Escherichia coli in inclusion bodies from vector pET-44a
Purification: recombinant proenzyme pro-Der f1 from Escherichia coli after solubilization from inclusion bodies and refolding by dialysis and affinity chromatography
Renaturation: recombinant proenzyme pro-Der f1 from Escherichia coli inclusion bodies, solubilization/degenration by 6 M urea, and refolding in refolding buffer containing 20 mM Tris.Cl pH 8.6, 1% glycerol, 1 mM EDTA, as well as 3 mM reduced glutathione, and 0.3 mM oxidized glutathione at a final concentration of 0.05 mg/ml, followed by gel filtration, method optimization, overview
Application: diagnostics (production of recombinant enzymatically and immunologically enzyme for diagnostic testing); medicine (production of recombinant enzyme for allergen-specific immunotherapy); pharmacology (production of recombinant enzymatically and immunologically enzyme for deciphering of immunotherapy mechanisms)

Miyajima, K.; Suzuki, Y.; Miki, D.; Arai, M.; Arakawa, T.; Shimomura, H.; Shiba, K.; Mitsubayashi, K. Direct analysis of airborne mite allergen (Der f1) in the residential atmosphere by chemifluorescent immunoassay using bioaerosol sampler (2014), Talanta, 123, 241-246.
Organisms: Dermatophagoides farinae
Substrates and products: development of a highly sensitive and specific fiber-optic chemifluorescent immunoassay (ELISA) for the detection of airborne enzyme allergen Der f1. The Der f1 concentration is measured on the basis of the intensity of fluorescence amplified by an enzymatic reaction between the labeled enzyme by a detection antibody and a fluorescent substrate 2,2'-azinobis [3-ethylbenzothiazoline-6-sulfonic acid]-diammonium salt of horse radish peroxidase, overview
Function: Dermatophagoides farinae allergen Der f1 is one of the most important indoor allergens associated with allergic diseases in humans

Marconi, G.; Albertini, E.; Mari, A.; Palazzo, P.; Porceddu, A.; Raggi, L.; Bolis, L.; Lancioni, H.; Palomba, A.; Lucentini, L.; Lanfaloni, L.; Marcucci, F.; Falcinelli, M.; Panara, F. In planta expression of a mature Der p 1 allergen isolated from an Italian strain of Dermatophagoides pteronyssinus (2012), Transgenic Res., 21, 523-535.
Organisms: Dermatophagoides pteronyssinus
Function: binding properties of in tobacco plant-produced I-rDer p 1 versus the IgE of patients sera are comparable to those obtained on Der p 1 preparation immobilized on a microarray; physiological function (high enzyme concentration in mites faecal pellets can be airborne and, when inhaled, can cause perennial rhinitis and bronchial asthma in humans)
Source tissue: feces (high concentration in mites faecal pellets)
Subunits: x * 25000, about, recombinant I-Der p 1, sequence calculation
Molecular weight: 25000 Da (x * 25000, about, recombinant I-Der p 1, sequence calculation)
Cloning: I-Der p 1 gene, cDNA isolation, DNA and amino acid sequence determination and analysis, detection of 11 polymorphisms to the sequence of peptidase 1, DERP1, UniProt ID P08176, sequence comparison, PVX-mediated expression of immunologically active mature form I-rDer p 1 in Nicotiana benthamiana plants using a Agrobacterium tumefaciens strain GV3101-mediated transfection strategy, the recombinant enzyme comprises the N-terminal 222 amino acids which corresponds to the mature form of I-Der p 1 after proteolytic cleavage, the C-terminus is expressed as FLAG-tagged protein
Application: diagnostics (possible development of diagnostic allergy tests based on in planta produced allergens using Der 1 p as prototype)

Reddy, V.B.; Lerner, E.A. Activation of mas-related G-protein-coupled receptors by the house dust mite cysteine protease Der p1 provides a new mechanism linking allergy and inflammation (2017), J. Biol. Chem., 292, 17399-17406 .
Organisms: Dermatophagoides farinae
Natural substrates and products: mas-related G-protein-coupled receptor C11 + H2O -> ? (mouse protein); mas-related G-protein-coupled receptor X1 + H2O -> ? (human protein)
Substrates and products: mas-related G-protein-coupled receptor C11 + H2O -> ? (human protein)
Function: physiological function (Der p1 activates the human receptor mas-related G-protein-coupled receptor X1 and the mouse homolog mas-related G-protein-coupled receptor C11. Der p1 also induces the release of IL-6 from heterologous cells expressing mas-related G-protein-coupled receptor X1)

Enzyme: EC 3.4.22.65: peptidase 1 (mite).
Al-Ghouleh 2012, Protein: DERP1 (P08176)
Al-Ghouleh 2012, Names used: Der p 1
Ling 2015, Protein: DERF1 (P16311)
Ling 2015, Names used: mite allergen; pro-Der f1
Miyajima 2014, Protein: DERF1 (P16311)
Miyajima 2014, Names used: Der f1; mite allergen
Marconi 2012, Protein: B5AYU7
Marconi 2012, Names used: Der p 1
Reddy 2017, Protein: DERF1 (P16311)
Reddy 2017, Names used: Der p1